Pathway figure: Model: DHX15 promotes innate immune signaling mediated by TBK1 and is hijacked by GCRV-II VP35 for immune evasion
Paper: Grass carp reovirus VP35 hijacks DHX15 into phase-separated inclusion bodies to evade host antiviral immunity. Chu Zhang, et al. Cell Commun Signal. 2026;24(NA). PMC12983987, F10
Text mining of the figure suggests these Homo sapiens genes: MAVS, TBK1, DHX15, IRF3

Caption: Model: DHX15 promotes innate immune signaling mediated by TBK1 and is hijacked by GCRV-II VP35 for immune evasion. During GCRV-II infection, the RLRs-triggered IFN pathway is activated. DHX15 targets TBK1 and activates TBK1 by maintaining protein stability and promoting phosphorylation, thus enhancing IFN production (left). However, this system is hijacked by GCRV-II VP35 for immune evasion. VP35 recruits DHX15 to VIBs and degrades DHX15 via the lysosomal pathway, thus blocking TBK1-mediated signaling and inhibiting IFN production (right)
